# CCL15
Organism: Homo sapiens
Identifier: Q16663
Protein name: C-C motif chemokine 15

Regulation collected from pathway and interaction resources:
1. Signalling regulators without a cited paper, each activates CCL15: CREB3 [Wang]
2. NFKB1 complex induces transcription of CCL15 [CytReg, ExTRI; PMID 16364464, 17192849, 17296613]
3. NFKB1+NFKB2 complex induces transcription of CCL15 [CytReg, ExTRI; PMID 16364464, 17192849, 17296613]
4. NFKB1+REL complex induces transcription of CCL15 [CytReg, ExTRI; PMID 16364464, 17192849, 17296613]
5. NFKB1+RELA complex induces transcription of CCL15 [CytReg, ExTRI; PMID 16364464, 17192849, 17296613]
6. NFKB1+RELB complex induces transcription of CCL15 [CytReg, ExTRI; PMID 16364464, 17192849, 17296613]
7. NFKB2 complex induces transcription of CCL15 [CytReg, ExTRI; PMID 16364464, 17192849, 17296613]
8. NFKB2+REL complex induces transcription of CCL15 [CytReg, ExTRI; PMID 16364464, 17192849, 17296613]
9. NFKB2+RELA complex induces transcription of CCL15 [CytReg, ExTRI; PMID 16364464, 17192849, 17296613]
10. NFKB2+RELB complex induces transcription of CCL15 [CytReg, ExTRI; PMID 16364464, 17192849, 17296613]
11. REL complex induces transcription of CCL15 [CytReg, ExTRI; PMID 16364464, 17192849, 17296613]
12. RELA complex induces transcription of CCL15 [CytReg, ExTRI; PMID 16364464, 17192849, 17296613]
13. RELA+RELB complex induces transcription of CCL15 [CytReg, ExTRI; PMID 16364464, 17192849, 17296613]
14. RELB complex induces transcription of CCL15 [CytReg, ExTRI; PMID 16364464, 17192849, 17296613]
15. REL+RELA complex induces transcription of CCL15 [CytReg, ExTRI; PMID 16364464, 17192849, 17296613]
16. REL+RELB complex induces transcription of CCL15 [CytReg, ExTRI; PMID 16364464, 17192849, 17296613]
17. FOS (Protein c-Fos) induces transcription of CCL15 [CytReg; PMID 16364464]
18. FOSB+JUN complex induces transcription of CCL15 [CytReg, ExTRI; PMID 16364464]
19. FOSB+JUNB complex induces transcription of CCL15 [CytReg, ExTRI; PMID 16364464]
20. FOSB+JUND complex induces transcription of CCL15 [CytReg, ExTRI; PMID 16364464]
21. FOSL1+JUN complex induces transcription of CCL15 [CytReg, ExTRI; PMID 16364464]
22. FOSL1+JUNB complex induces transcription of CCL15 [CytReg, ExTRI; PMID 16364464]
23. FOSL1+JUND complex induces transcription of CCL15 [CytReg, ExTRI; PMID 16364464]
24. FOSL2+JUN complex induces transcription of CCL15 [CytReg, ExTRI; PMID 16364464]
25. FOSL2+JUNB complex induces transcription of CCL15 [CytReg, ExTRI; PMID 16364464]
26. FOSL2+JUND complex induces transcription of CCL15 [CytReg, ExTRI; PMID 16364464]
27. FOS+JUN complex induces transcription of CCL15 [CytReg, ExTRI; PMID 16364464]
28. FOS+JUNB complex induces transcription of CCL15 [CytReg, ExTRI; PMID 16364464]
29. FOS+JUND complex induces transcription of CCL15 [CytReg, ExTRI; PMID 16364464]
30. JUN complex induces transcription of CCL15 [CytReg, ExTRI; PMID 16364464]
31. JUN (Transcription factor Jun) induces transcription of CCL15 [CytReg; PMID 16364464]
32. JUNB complex induces transcription of CCL15 [CytReg, ExTRI; PMID 16364464]
33. JUNB+JUND complex induces transcription of CCL15 [CytReg, ExTRI; PMID 16364464]
34. JUND complex induces transcription of CCL15 [CytReg, ExTRI; PMID 16364464]
35. JUN+JUNB complex induces transcription of CCL15 [CytReg, ExTRI; PMID 16364464]
36. JUN+JUND complex induces transcription of CCL15 [CytReg, ExTRI; PMID 16364464]
37. NFKB1 (Nuclear factor NF-kappa-B p105 subunit) induces transcription of CCL15 [CytReg; PMID 16364464]
38. RELA (Transcription factor p65) induces transcription of CCL15 [CytReg; PMID 16364464]
39. SMAD4 (SMAD family member 4) represses transcription of CCL15 [ExTRI, NTNU.Curated; PMID 23891973]

Intercellular roles and location: ecm, intracellular, ligand, secreted